Pathway figure: Pimozide in prolactinoma bromocriptine resistance
Paper: Pimozide augments bromocriptine lethality in prolactinoma cells and in a xenograft model via the STAT5/cyclin D1 and STAT5/Bcl-xL signaling pathways. Zhengzheng Xiao, et al. Int J Mol Med. 2021 Jan;47(1):113-124. PMC7723514, F6
Automatic matches of the figure's words to Homo sapiens gene names (unchecked): PRL, PRLR, JAK2, CCND1
Automatic matches of the figure's words to Mus musculus gene names (unchecked): Prl, Prlr, Apk, Jak2, Ccnd1

Caption: Proposed mechanism of pimozide in prolactinoma bromocriptine resistance. Pimozide inhibits the expression of STAT5, which suppresses cyclin D1 and Bcl-xL, resulting in reversal of bromocriptine resistance. PRL contributes to drug resistance through activation of the JAK2/STAT5 signaling pathway. Bromocriptine treatment alone increased STAT5 and Bcl-xL activation, and reduced cyclin D1 activity in prolactinoma cells. When combined with bromocriptine, pimozide suppressed activation of STAT5, which further decreased cyclin D1 and Bcl-xL expression. Further mechanistic studies are required for detailed characterization. The solid arrow represents a promoting effect, the red T symbol represents an inhibitory effect and the double headed arrow represents possible crosstalk between signaling. PRL, prolactin; PRLR, prolactin receptor; STAT5, signal transducer and activator of transcription 5A; Bcl-xL, B-cell lymphoma extra-large.
